IKBKB
Organism: Homo sapiens
Identifier: O14920
Protein name: Inhibitor of nuclear factor kappa-B kinase subunit beta

Regulation collected from pathway and interaction resources:
- IKBKG (NF-kappa-B essential modulator) activates IKBKB [BioGRID, Cui2007, DIP, HINT, HPRD, InnateDB, IntAct, Lit-BM-17, Macrophage, NetPath, REACH, SIGNOR, SPIKE, TCRcuration, Wang, iPTMnet; PMID 18266324, 19365808, 20167598, 23506214, 24240172, 25979343, 27426725, 35339487, 38131452, 14743216, 18462684, 19666608, 19706536, 20368414, 21423167, 10968790, 10980203, 11583588, 12133833, 12351658, 12612076, 15184390, 15749833, 15802604, 16126728, 16129692, 16319058, 16603398, 16938294, 17000764, 17568778, 17977820, 18037881, 18266467, 19422324, 19820708, 20098747, 20434986, 21903422, 23104095, 23986494, 24266532, 24618592, 25286246, 25400026, 25852190, 26496610, 29111346, 30561431, 33961781, 35271311, 9751060, 12657630, 24369075, 20211142, 11057907, 11864612, 11971985, 12459277, 12486103, 16497931, 16547522, 16611882, 16906147, 17363973, 17693255, 18207244, 18450452, 18583959, 18949366, 19656241, 19815509, 19959994, 20932476, 21455180, 21803029, 22099304, 22605335, 22990857, 23131831, 24469399, 25304104, 27929056, 10094049, 10195894, 10837071, 11865184, 15214841, 15218526, 15327770, 15620648, 15691841, 15836773, 16186825, 16260493, 16285893, 16493424, 16970925, 17072322, 17561400, 17965022, 12709429, 20200955, 21640763, 18755269, 23123196, 12192055, 20300203, 17145710, 18329793, 15084594, 23109003]
- CHUK (Inhibitor of nuclear factor kappa-B kinase subunit alpha) activates IKBKB [BEL-Large-Corpus, BioGRID, Cui2007, HINT, HPRD, HPRD-phos, InnateDB, IntAct, Lit-BM-17, Macrophage, NetPath, PhosphoPoint, PhosphoSite, REACH, SIGNOR, SPIKE, Wang, iPTMnet, phosphoELM; PMID 9346241, 10968790, 11585904, 11971985, 12351658, 12486103, 14743216, 16129692, 16286467, 16319058, 20434986, 21784860, 21903422, 25852190, 32707033, 33961781, 35271311, 9346484, 9346485, 9721103, 9751060, 9891086, 9914500, 10022904, 10195894, 10779355, 9689078, 15456791, 18949366, 25241761, 28514442, 11460167, 10733566, 11057907, 11864612, 12210728, 12244103, 17693255, 20932476, 21575199, 25748427, 10094049, 10837071, 15214841, 15218526, 15327770, 15620648, 15691841, 16186825, 16260493, 16285893, 16493424, 16970925, 17072322, 17561400, 17965022, 12547194, 12709429, 14636585, 21640763, 21724995, 24911653, 16713569]
- MAP3K7 (Mitogen-activated protein kinase kinase kinase 7) activates IKBKB [BioGRID, HINT, HPRD, InnateDB, IntAct, KEGG, Macrophage, NetPath, PhosphoPoint, PhosphoSite, REACH, RLIMS-P, SIGNOR, SPIKE, Sparser, Wang, iPTMnet, phosphoELM; PMID 18316610, 17363905, 17363973, 18456659, 20932476, 24270572, 32410369, 33895773, 10022904, 10195894, 10779355, 11460167, 9689078, 10187861, 10807933, 10094049, 10837071, 11129660, 12547194, 14530355, 15214841, 15327770, 15502405, 15620648, 15691841, 15836773, 16186825, 16260493, 16493424, 17965022, 19217402, 23123196, 24911653, 25195736, 25659581, 28159912, 28475177, 29748387, 32019925, 32708302, 33466553, 33469458, 19632174, 16006187, 16301747]
- IKBKB (Inhibitor of nuclear factor kappa-B kinase subunit beta) inhibits IKBKB [BioGRID, DIP, HINT, HPRD, HPRD-phos, InnateDB, IntAct, Lit-BM-17, NetPath, PhosphoSite, SIGNOR, iPTMnet; PMID 12890679, 23792959, 25486864, 21423167, 23776406, 10807933, 11585904, 12351658, 14743216, 16319058, 16365431, 17939994, 18462684, 21399639, 21765415, 24611898, 24912152, 29111346, 9346485, 9520446, 9721103, 9891086, 9914500, 10195894, 18669648, 18691976, 19413330, 19651622, 19664994, 20068231, 12709429, 17079871, 11864612, 12547194, 14636585, 20200955, 21119000, 21640763]
- PRKCE (Protein kinase C epsilon type) activates IKBKB [PhosphoSite, REACH, SIGNOR, Sparser, Wang, iPTMnet; PMID 10022904, 10195894, 10823818, 11325957, 11460167, 14514672, 16267042, 16735506, 17595324, 17975552, 18266467, 18930133, 20068038, 20448038, 20450893, 21673972, 23123196, 24290981, 24386391, 24833394, 25486864, 26195767, 27585591, 34803708, 9346484, 26998110]
- MAP3K14 (Mitogen-activated protein kinase kinase kinase 14) activates IKBKB [Cui2007, HINT, HPRD, InnateDB, IntAct, Macrophage, NetPath, PhosphoPoint, PhosphoSite, SIGNOR, SPIKE, Wang, iPTMnet, phosphoELM; PMID 10713178, 10733566, 11278268, 14743216, 16286467, 30833792, 32707033, 33961781, 9346485, 9520446, 10195894, 10022904, 10779355, 11460167, 9689078, 16285893, 10072079, 17145710]
- RIPK2 (Receptor-interacting serine/threonine-protein kinase 2) activates IKBKB [Macrophage, REACH, Wang; PMID 10094049, 10195894, 10329646, 10837071, 10880512, 11087742, 11463746, 15327770, 15620648, 15691841, 16186825, 16260493, 16493424, 17947236, 17965022]
- MAP3K3 (Mitogen-activated protein kinase kinase kinase 3) activates IKBKB [HPRD, InnateDB, Macrophage, NCI-PID, NetPath, REACH, SIGNOR, SPIKE, Wang; PMID 11429546, 15572679, 15214841, 15371334, 16737960, 17197697, 14636585, 15218148, 16267042, 9346241, 9819420, 14743216, 17145710]
- TRAF2 (TNF receptor-associated factor 2) activates IKBKB [HINT, HPRD, InnateDB, KEGG, Lit-BM-17, Macrophage, NetPath, SPIKE, Wang; PMID 10795740, 11359906, 19150425, 21782231, 23007157, 18362886, 20449947, 25241761, 27387502, 15725726, 12547194, 21119000, 16713569]
- NOD2 (Nucleotide-binding oligomerization domain-containing protein 2) acts on IKBKB [Macrophage; PMID 10094049, 10195894, 10837071, 15327770, 15620648, 15691841, 16186825, 16260493, 16493424, 17965022]
- TRAF6 (TNF receptor-associated factor 6) activates IKBKB [Macrophage, Wang; PMID 10094049, 10195894, 10837071, 15327770, 15620648, 15691841, 16186825, 16260493, 16493424, 17965022]
- MAP3K1 (Mitogen-activated protein kinase kinase kinase 1) activates IKBKB [Cui2007, HINT, InnateDB, Macrophage, SIGNOR, SPIKE, Wang; PMID 11057907, 16286467, 9819420, 16285893, 9008162, 9520401, 9689078, 9630230, 17145710]
- NFKB1 (Nuclear factor NF-kappa-B p105 subunit) activates IKBKB [Cui2007, HINT, HPRD, InnateDB, IntAct, Lit-BM-17, SPIKE, Wang; PMID 11158290, 11297557, 11976329, 12482991, 35271311, 10469655, 10835356, 25241761, 16713569]
- TBK1 (Serine/threonine-protein kinase TBK1) activates IKBKB [HINT, HPRD, InnateDB, PhosphoSite, SIGNOR, SPIKE, Wang, dbPTM, iPTMnet, phosphoELM; PMID 14560022, 21138416, 21782231, 21903422, 14743216, 10022904, 10195894, 10783893, 16207722]
- TNFRSF1A (Tumor necrosis factor receptor superfamily member 1A) activates IKBKB [HINT, HPRD, InnateDB, KEGG, Lit-BM-17, NetPath, Wang; PMID 10755617, 11002417, 21724995, 23815148, 11821416, 18949366, 21331078, 25241761, 21119000]
- UBE2N (Ubiquitin-conjugating enzyme E2 N) acts on IKBKB [Macrophage; PMID 10094049, 10195894, 10837071, 15327770, 15620648, 15691841, 16186825, 16260493, 17965022]
- MAVS (Mitochondrial antiviral-signaling protein) activates IKBKB [HINT, InnateDB, Macrophage, SPIKE; PMID 16177806, 18207245, 21782231, 25636800, 21903422, 16153868, 17468758, 17145710]
- AKT1 (RAC-alpha serine/threonine-protein kinase) activates IKBKB [Cui2007, HPRD, Lit-BM-17, NetPath, PhosphoPoint, SPIKE, Wang; PMID 10485711, 15856005, 22689577, 25241761, 17660512, 15184909]
- KEAP1 (Kelch-like ECH-associated protein 1) inhibits IKBKB [ACSN, BioGRID, ELM, HINT, IntAct, Lit-BM-17, NRF2ome; PMID 19818716, 25926686, 20600852, 24127568, 24322982, 27387502]
- PRKCZ (Protein kinase C zeta type) activates IKBKB [HPRD, InnateDB, Kinexus, PhosphoPoint, PhosphoSite, SIGNOR, Wang, iPTMnet, phosphoELM; PMID 10022904, 10195894, 10779355, 9689078, 10356400, 11460167]
- SRC (Proto-oncogene tyrosine-protein kinase Src) activates IKBKB [BioGRID, HINT, HPRD, Kinexus, NetPath, PhosphoSite, REACH, SIGNOR, SPIKE, Sparser, Wang, iPTMnet; PMID 12645577, 15456896, 15749833, 12707358, 17145710]
- IRS1 (Insulin receptor substrate 1) acts on IKBKB [HPRD, InnateDB, RLIMS-P; PMID 10722755, 11606564, 12351658, 18240344]
- TNFAIP3 (Tumor necrosis factor alpha-induced protein 3) inhibits IKBKB [BioGRID, HINT, HPRD, InnateDB, SPIKE, Wang; PMID 11594795, 17709380, 26649818, 16684768]
- DKFZp686J04131 acts on IKBKB [TCRcuration; PMID 23109003, 9244310, 9346485]
- LYN (Tyrosine-protein kinase Lyn) acts on IKBKB [PhosphoSite, iPTMnet; PMID 12645577, 12707358, 26353931]
- NOD1 (Nucleotide-binding oligomerization domain-containing protein 1) acts on IKBKB [Macrophage; PMID 10195894, 10837071, 15691841]
- PPP2CA (Serine/threonine-protein phosphatase 2A catalytic subunit alpha isoform) acts on IKBKB [DEPOD, HINT, IntAct; PMID 19607706, 16126728, 16129692]
- PRKCQ (Protein kinase C theta type) activates IKBKB [BioGRID, HINT, HPRD, HPRD-phos, InnateDB, PhosphoPoint, PhosphoSite, SPIKE, Wang, iPTMnet, phosphoELM; PMID 11120819, 15802604, 17363905]
- RIPK1 (Receptor-interacting serine/threonine-protein kinase 1) activates IKBKB [HINT, InnateDB, NetPath, Wang; PMID 10980203, 18362886, 21119000]
- SQSTM1 (Sequestosome-1) activates IKBKB [HINT, InnateDB, Wang; PMID 19959994, 29474632, 10356400]
- ATM (Serine-protein kinase ATM) acts on IKBKB [InnateDB, Macrophage, NetworKIN; PMID 16497931, 17570479]
- BCL10 (B-cell lymphoma/leukemia 10) activates IKBKB [HINT, Wang; PMID 14695475, 17213322]
- BCL10+CARD11+MALT1 complex activates IKBKB [SPIKE; PMID 16356855, 21487479]
- CASP3 (Caspase-3) inhibits IKBKB [ACSN, SIGNOR, SPIKE; PMID 11741536, 9367996]
- EIF2AK2 (Interferon-induced, double-stranded RNA-activated protein kinase) acts on IKBKB [HPRD, InnateDB, PhosphoPoint; PMID 10848580, 16600570]
- FLNA (Filamin-A) activates IKBKB [SPIKE, Wang; PMID 14743216, 17145710]
- IKBKE (Inhibitor of nuclear factor kappa-B kinase subunit epsilon) acts on IKBKB [HINT, HPRD, InnateDB, PhosphoSite, phosphoELM; PMID 21138416, 9914500]
- IRAK1 (Interleukin-1 receptor-associated kinase 1) activates IKBKB [HINT, InnateDB, Wang; PMID 11096118, 18180283]
- PDPK1 (3-phosphoinositide-dependent protein kinase 1) activates IKBKB [REACH, SIGNOR, Wang, iPTMnet; PMID 29312296, 16207722]
- PLK1 (Serine/threonine-protein kinase PLK1) inhibits IKBKB [HPRD, InnateDB, Kinexus, PhosphoSite, SIGNOR, iPTMnet, phosphoELM; PMID 18957422, 19202066]
- PPM1B (Protein phosphatase 1B) inhibits IKBKB [DEPOD, HPRD, HPRD-phos, InnateDB, SIGNOR; PMID 14585847, 18930133]
- PPP2CB (Serine/threonine-protein phosphatase 2A catalytic subunit beta isoform) inhibits IKBKB [DEPOD, SIGNOR; PMID 17188031, 19607706]
- ASB8 (Ankyrin repeat and SOCS box protein 8) inhibits IKBKB [SIGNOR; PMID 31009856]
- BTRC+CUL1+SKP1 complex inhibits IKBKB [SIGNOR; PMID 20068069]
- CASP3 complex inhibits IKBKB [SIGNOR; PMID 11741536]
- CASP8 (Caspase-8) activates IKBKB [HPRD, InnateDB, Wang; PMID 11002417]
- CLU (Clusterin) inhibits IKBKB [SIGNOR; PMID 20068069]
- CUL1+RBX1+SKP1 complex inhibits IKBKB [SIGNOR; PMID 10321728]
- DNAJA3 (DnaJ homolog subfamily A member 3, mitochondrial) inhibits IKBKB [Cui2007, InnateDB, Wang; PMID 15601829]
- FBXW11 (F-box/WD repeat-containing protein 11) inhibits IKBKB [SIGNOR; PMID 10321728]
- GLRX (Glutaredoxin-1) activates IKBKB [SPIKE; PMID 16916935]
- MAP3K2 (Mitogen-activated protein kinase kinase kinase 2) activates IKBKB [NetPath, Wang; PMID 14636585]
- MAP4K4 (Mitogen-activated protein kinase kinase kinase kinase 4) activates IKBKB [SPIKE, Wang; PMID 9520446]
- NR2C2 (Nuclear receptor subfamily 2 group C member 2) activates IKBKB [HPRD, KEGG; PMID 12547194]
- PEBP1 (Phosphatidylethanolamine-binding protein 1) inhibits IKBKB [HPRD, InnateDB, SPIKE, Wang; PMID 11585904]
- PPM1A (Protein phosphatase 1A) inhibits IKBKB [DEPOD, SIGNOR; PMID 18930133]
- PPM1M (Protein phosphatase 1M) acts on IKBKB [DEPOD; PMID 19594441]
- PRKAA2 (5'-AMP-activated protein kinase catalytic subunit alpha-2) activates IKBKB [HPRD, PhosphoSite, SIGNOR, iPTMnet, phosphoELM; PMID 21673972]
- PRKCA (Protein kinase C alpha type) activates IKBKB [HPRD, Kinexus, PhosphoSite, Wang, iPTMnet, phosphoELM; PMID 10195894]
- PRKCB (Protein kinase C beta type) activates IKBKB [HPRD, PhosphoPoint, SPIKE, Wang; PMID 12070292]
- SGK1 (Serine/threonine-protein kinase Sgk1) acts on IKBKB [HPRD, InnateDB, PhosphoSite, RLIMS-P, iPTMnet, phosphoELM; PMID 15695387]
- SNX8 (Sorting nexin-8) activates IKBKB [SIGNOR; PMID 29180417]
- TNF (Tumor necrosis factor) activates IKBKB [REACH, Sparser, Wang; PMID 24911653]
- TRADD (Tumor necrosis factor receptor type 1-associated DEATH domain protein) activates IKBKB [NetPath, Wang; PMID 21119000]
- TRAPPC9 (Trafficking protein particle complex subunit 9) activates IKBKB [SIGNOR; PMID 15951441]
- Signalling regulators without a cited paper, each activates IKBKB: AKT2, AKT3, CARD11, FADD, FAS, FASLG, HMGB1, IRAK2, IRAK4, LY96, MALT1, MAP3K4, MAP3K5, MAP3K6, MAP3K8, MYD88, NGF, NGFR, PRKCI, RPS6KA1, TAB1, TAB2, TAB3, TIRAP, TLR1, TLR2, TLR4, TLR6, TNFRSF10A, TNFRSF10B, TNFSF10 [Wang]; CD40LG, PSMC3, SCYL1 [KEGG]
- Signalling regulators without a cited paper, each inhibits IKBKB: IRAK1BP1, NTRK1 [Wang]
- AR (Androgen receptor) regulates transcription of IKBKB [HTRIdb; PMID 20610535]
- RUNX3 (Runt-related transcription factor 3) represses transcription of IKBKB [SIGNOR; PMID 17956589]
- hsa-miR-200c targets the mRNA of IKBKB [miRTarBase; PMID 22569286, 24755559]
- hsa-miR-196a-5p targets the mRNA of IKBKB [miRecords; PMID 18408758]
- hsa-miR-199a* targets the mRNA of IKBKB [miRDeathDB; PMID 18408758]
- hsa-miR-199a-5p targets the mRNA of IKBKB [miRDeathDB, miRTarBase; PMID 18408758]
- hsa-miR-214 targets the mRNA of IKBKB [miRTarBase; PMID 33714889]
- hsa-miR-218 targets the mRNA of IKBKB [miRTarBase; PMID 20933503]
- hsa-miR-503 targets the mRNA of IKBKB [miRTarBase; PMID 24550137]
- 9929127 inhibits IKBKB [SIGNOR; PMID 22037378]
- Cleavage at Asp78 by CASP3 [SIGNOR; PMID 11741536]
- Dephosphorylation at Ser177 by PPM1B [DEPOD, HPRD, SIGNOR; PMID 14585847, 18930133]; PPM1A [DEPOD, SIGNOR; PMID 18930133]; PPP2CB [SIGNOR; PMID 19607706]
- Phosphorylation at Ser177 by MAP3K7 [HPRD, KEA, PhosphoSite, REACH, RLIMS-P, SIGNOR, Sparser, phosphoELM; PMID 10022904, 10195894, 10779355, 11460167, 9689078, 19217402, 23123196, 24911653, 28159912, 28475177, 29748387, 32019925, 32708302, 33466553, 33469458]; MAP3K3 [NCI-PID, REACH, SIGNOR; PMID 14636585, 15218148, 16267042, 9346241, 9819420]; CHUK [BEL-Large-Corpus, HPRD, KEA, PhosphoSite, SIGNOR, phosphoELM; PMID 10022904, 10195894, 10779355, 9689078, 11460167]; PRKCZ [HPRD, KEA, PhosphoSite, SIGNOR, phosphoELM; PMID 10022904, 10195894, 10779355, 11460167, 9689078]; MAP3K14 [HPRD, KEA, PhosphoSite, phosphoELM; PMID 10022904, 10195894, 10779355, 11460167, 9689078]; TBK1 [HPRD, PhosphoSite, dbPTM, phosphoELM; PMID 10022904, 10195894, 10783893]; PRKCE [PhosphoSite, REACH, SIGNOR, Sparser; PMID 23123196, 26998110]; PPM1A [SIGNOR; PMID 18930133]; PPM1B [SIGNOR; PMID 18930133]; IKBKB [HPRD, PhosphoSite, RLIMS-P, phosphoELM; PMID 24611898]; PPP2CB [SIGNOR; PMID 19607706]; PRKAA2 [HPRD, PhosphoSite, SIGNOR, phosphoELM; PMID 21673972]; PRKCQ [HPRD, KEA, PhosphoSite, phosphoELM; PMID 17363905]; PRKCA [HPRD, KEA, PhosphoSite, phosphoELM; PMID 10195894]; IKBKE [HPRD, PhosphoSite, phosphoELM]
- Phosphorylation at Cys179 by IKBKB [HPRD, KEA; PMID 16319058]
- Dephosphorylation at Ser181 by PPM1B [DEPOD, HPRD, SIGNOR; PMID 14585847, 18930133]; PPP2CB [DEPOD, SIGNOR; PMID 17188031, 19607706]; PPM1A [DEPOD, SIGNOR; PMID 18930133]
- Phosphorylation at Ser181 by MAP3K7 [HPRD, KEA, PhosphoSite, REACH, RLIMS-P, SIGNOR, phosphoELM; PMID 10022904, 10195894, 10779355, 11460167, 9689078, 19217402, 24911653, 25195736, 25659581, 32708302, 33469458]; CHUK [HPRD, KEA, PhosphoSite, REACH, SIGNOR, phosphoELM; PMID 10022904, 10195894, 10779355, 9689078, 11460167, 24911653]; MAP3K3 [NCI-PID, REACH, SIGNOR; PMID 14636585, 15218148, 16267042, 9346241, 9819420]; PRKCZ [HPRD, KEA, PhosphoSite, SIGNOR, phosphoELM; PMID 10022904, 10195894, 10779355, 11460167, 9689078]; MAP3K14 [HPRD, KEA, PhosphoSite, phosphoELM; PMID 10022904, 10195894, 10779355, 11460167, 9689078]; TBK1 [HPRD, PhosphoSite, dbPTM, phosphoELM; PMID 10022904, 10195894, 10783893, 16207722]; PDPK1 [REACH, SIGNOR; PMID 29312296, 16207722]; IKBKB [HPRD, PhosphoSite, RLIMS-P, phosphoELM; PMID 24911653, 25195736]; PPM1A [SIGNOR; PMID 18930133]; PPM1B [SIGNOR; PMID 18930133]; PPP2CB [SIGNOR; PMID 19607706]; PRKAA2 [HPRD, PhosphoSite, SIGNOR, phosphoELM; PMID 21673972]; PRKCQ [HPRD, KEA, PhosphoSite, phosphoELM; PMID 17363905]; SGK1 [HPRD, PhosphoSite, RLIMS-P, phosphoELM; PMID 15695387]; PRKCA [HPRD, KEA, PhosphoSite, phosphoELM; PMID 10195894]; IKBKE [HPRD, PhosphoSite, phosphoELM]
- Phosphorylation at Tyr188 by SRC [KEA, PhosphoSite, REACH, SIGNOR, Sparser; PMID 12707358, 12645577, 15456896]; LYN [PhosphoSite]
- Phosphorylation at Tyr199 by SRC [KEA, PhosphoSite, REACH, SIGNOR, Sparser; PMID 12707358, 12645577, 15456896]; LYN [PhosphoSite]
- Cleavage at Asp242 by CASP3 [SIGNOR; PMID 11741536]
- Cleavage at Asp373 by CASP3 [SIGNOR; PMID 11741536]
- Cleavage at Asp546 by CASP3 [SIGNOR; PMID 11741536]
- Phosphorylation at Ser670 by IKBKB [HPRD, KEA, PhosphoSite, SIGNOR, phosphoELM; PMID 10195894, 20068231]; TBK1 [HPRD, PhosphoSite, phosphoELM]; CHUK [HPRD, PhosphoSite, phosphoELM]; IKBKE [HPRD, PhosphoSite, phosphoELM]
- Phosphorylation at Ser672 by IKBKB [HPRD, KEA, PhosphoSite, SIGNOR, phosphoELM; PMID 10195894, 18669648, 18691976, 19413330, 19651622, 19664994, 20068231]; TBK1 [HPRD, PhosphoSite, phosphoELM]; CHUK [HPRD, PhosphoSite, phosphoELM]; IKBKE [HPRD, PhosphoSite, phosphoELM]
- Phosphorylation at Ser675 by IKBKB [HPRD, KEA, PhosphoSite, SIGNOR, phosphoELM; PMID 10195894, 20068231]; TBK1 [HPRD, PhosphoSite, phosphoELM]; CHUK [HPRD, PhosphoSite, phosphoELM]; IKBKE [HPRD, PhosphoSite, phosphoELM]
- Phosphorylation at Ser679 by IKBKB [HPRD, KEA, PhosphoSite, SIGNOR; PMID 10195894]
- Phosphorylation at Ser682 by IKBKB [HPRD, KEA, PhosphoSite, SIGNOR, phosphoELM; PMID 10195894]; TBK1 [HPRD, PhosphoSite, phosphoELM]; CHUK [HPRD, PhosphoSite, phosphoELM]; IKBKE [HPRD, PhosphoSite, phosphoELM]
- Phosphorylation at Ser689 by IKBKB [HPRD, KEA, SIGNOR, phosphoELM; PMID 10195894]; TBK1 [HPRD, phosphoELM]; CHUK [HPRD, phosphoELM]; IKBKE [HPRD, phosphoELM]
- Phosphorylation at Ser692 by IKBKB [HPRD, KEA, SIGNOR, phosphoELM; PMID 10195894]; TBK1 [HPRD, phosphoELM]; CHUK [HPRD, phosphoELM]; IKBKE [HPRD, phosphoELM]
- Phosphorylation at Ser695 by IKBKB [HPRD, KEA, PhosphoSite, SIGNOR, phosphoELM; PMID 10195894]; TBK1 [HPRD, PhosphoSite, phosphoELM]; CHUK [HPRD, PhosphoSite, phosphoELM]; IKBKE [HPRD, PhosphoSite, phosphoELM]
- Phosphorylation at Ser697 by IKBKB [HPRD, KEA, PhosphoSite, SIGNOR, phosphoELM; PMID 10195894]; TBK1 [HPRD, PhosphoSite, phosphoELM]; CHUK [HPRD, PhosphoSite, phosphoELM]; IKBKE [HPRD, PhosphoSite, phosphoELM]
- Phosphorylation at Ser705 by IKBKB [HPRD, KEA, SIGNOR, phosphoELM; PMID 10195894]; TBK1 [HPRD, phosphoELM]; CHUK [HPRD, phosphoELM]; IKBKE [HPRD, phosphoELM]
- Phosphorylation at Ser733 by PLK1 [HPRD, KEA, PhosphoSite, SIGNOR, phosphoELM; PMID 18957422]; IKBKB [HPRD, KEA, PhosphoSite, SIGNOR, phosphoELM; PMID 10195894]; TBK1 [HPRD, PhosphoSite, phosphoELM]; CHUK [HPRD, PhosphoSite, phosphoELM]; IKBKE [HPRD, PhosphoSite, phosphoELM]
- Phosphorylation at Ser740 by PLK1 [HPRD, KEA, PhosphoSite, SIGNOR, phosphoELM; PMID 18957422]; IKBKB [HPRD, KEA, PhosphoSite, SIGNOR, phosphoELM; PMID 10195894]; TBK1 [HPRD, PhosphoSite, phosphoELM]; CHUK [HPRD, PhosphoSite, phosphoELM]; IKBKE [HPRD, PhosphoSite, phosphoELM]
- Phosphorylation at Ser750 by PLK1 [HPRD, KEA, PhosphoSite, SIGNOR, phosphoELM; PMID 18957422]; IKBKB [HPRD, KEA, PhosphoSite, SIGNOR, phosphoELM; PMID 10195894]; TBK1 [HPRD, PhosphoSite, phosphoELM]; CHUK [HPRD, PhosphoSite, phosphoELM]; IKBKE [HPRD, PhosphoSite, phosphoELM]
- Phosphorylation at Ser756 by IKBKB [HPRD, KEA, SIGNOR; PMID 10195894]
- Binding partners, no direction known: CREBBP [Lit-BM-17, SPIKE; PMID 14597638, 25241761, 17145710]; CUEDC2 [InnateDB, Lit-BM-17; PMID 18362886]; ERC1 [Macrophage, Wang; PMID 15218526, 15371334, 16497931, 16970925, 17072322]; FKBP5 [HINT, InnateDB; PMID 21903422, 33961781, 35271311]; HSPB1 [HINT, InnateDB; PMID 16840786, 19331697]; MAP4K1 [NetPath, SPIKE; PMID 16341093]; SASH1 [BioGRID, InnateDB; PMID 23776175]; TRAF1 [HINT, Lit-BM-17, NetPath, Wang; PMID 12709429, 20856938]

Intercellular roles and location: intracellular, receptor
NetPath pathways: Advanced glycation end-products (AGE/RAGE); B cell receptor (BCR); Gastrin; Ghrelin; Interleukin-1 (IL-1); Interleukin-11 (IL-11); Interleukin-4 (IL-4); Leptin; Receptor activator of nuclear factor kappa-B ligand (RANKL); T Cell Receptor (TCR); TNF-related weak inducer of apoptosis (TWEAK); Thyroid-stimulating hormone (TSH); Transforming growth factor beta (TGF-beta) receptor; Tumor necrosis factor (TNF) alpha
SignaLink pathways: B-cell receptor; T-cell receptor